Relations of Homo sapiens NBAS in Comparative Toxicogenomics Database, through Pathway Commons
Pathway Commons computed the links between genes from records about chemicals. Many just mean that two genes share a chemical or a treatment in the cited papers.

NBAS has its state changed by AQP7 [PMID 11972053, 32406909]; AQP9 [PMID 11972053, 19341753, 32406909]; AS3MT [PMID 28537708, 32406909]; CTSL [PMID 23968587, 32406909]; GSTO1 [PMID 16930657, 32406909]; PNP [PMID 12928150, 19248796, 32406909]; SLCO1B1 [PMID 16479312, 32406909].
NBAS is affected by (-)-epigallocatechin 3-gallate [PMID 22079256]; Bisphenol B [PMID 34186270]; CGP 52608 [PMID 28238834]; FR900359 [PMID 37730182]; O-methyleugenol [PMID 32234424]; Vitamin E [PMID 19244175]; aflatoxin B1 [PMID 21641981, 22100608, 30157460]; aristolochic acid A [PMID 33212167]; arsenite(3-) [PMID 32406909]; benzo[a]pyrene [PMID 20106945, 21632981, 22316170, 26238291]; bisphenol F [PMID 34186270]; cisplatin [PMID 27392435, 27594783]; cyclosporin A [PMID 25562108, 27989131]; geldanamycin [PMID 26705709]; ivermectin [PMID 32959892]; lead(0) [PMID 19921347]; potassium chromate [PMID 22079256]; potassium dichromate [PMID 23718831]; sodium arsenite [PMID 28595984]; sunitinib [PMID 31533062]; thimerosal [PMID 27188386]; trichostatin A [PMID 24935251]; valproic acid [PMID 23179753, 24383497].
NBAS is in a complex with G3BP1; RORA.